L-lysine biosynthesis via DAP pathway in Bacillus licheniformis (strain ATCC 14580 / DSM 13 / JCM 2505 / CCUG 7422 / NBRC 12200 / NCIMB 9375 / NCTC 10341 / NRRL NRS-1264 / Gibson 46)

Class: Amino-acid biosynthesis

Sub-pathway: (S)-tetrahydrodipicolinate from L-aspartate
Step 4 of 4: 4-hydroxy-tetrahydrodipicolinate reductase, gene dapB (BLi02384), UniProt Q65I50, EC 1.17.1.8
  (S)-2,3,4,5-tetrahydrodipicolinate + NAD(+) + H2O = (2S,4S)-4-hydroxy-2,3,4,5-tetrahydrodipicolinate + NADH + H(+) [RHEA:35323]
  (S)-2,3,4,5-tetrahydrodipicolinate + NADP(+) + H2O = (2S,4S)-4-hydroxy-2,3,4,5-tetrahydrodipicolinate + NADPH + H(+) [RHEA:35331]
  Location: Cytoplasm
  Function: Catalyzes the conversion of 4-hydroxy-tetrahydrodipicolinate (HTPA) to tetrahydrodipicolinate.
  Evidence for the pathway: by sequence model

Sub-pathway: LL-2,6-diaminopimelate from (S)-tetrahydrodipicolinate (acetylase route)
Step 1 of 3: 2,3,4,5-tetrahydropyridine-2,6-dicarboxylate N-acetyltransferase, gene dapH (BLi01632), UniProt Q65K85, EC 2.3.1.89
  (S)-2,3,4,5-tetrahydrodipicolinate + acetyl-CoA + H2O = L-2-acetamido-6-oxoheptanedioate + CoA [RHEA:13085]
  Evidence for the pathway: by sequence model
Step 3 of 3: N-acetyldiaminopimelate deacetylase, gene BLi01633, UniProt Q65K84, EC 3.5.1.47
  N-acetyl-(2S,6S)-2,6-diaminopimelate + H2O = (2S,6S)-2,6-diaminopimelate + acetate [RHEA:20405]
  Function: Catalyzes the conversion of N-acetyl-diaminopimelate to diaminopimelate and acetate.
  Evidence for the pathway: by sequence model

Sub-pathway: DL-2,6-diaminopimelate from LL-2,6-diaminopimelate
Step 1 of 1: Diaminopimelate epimerase, gene dapF (BLi03399), UniProt Q65FD6, EC 5.1.1.7
  (2S,6S)-2,6-diaminopimelate = meso-2,6-diaminopimelate [RHEA:15393]
  Location: Cytoplasm
  Evidence for the pathway: by sequence model
